# protein kinase AMP-activated non-catalytic subunit beta 2
Class: enzyme
Family: AMPK subfamily
Genes: human PRKAB2; mouse Prkab2; rat Prkab2

Ligands:
1. MT47-100 (allosteric modulator, negative; pKi 4.6; human; PMID 26091167)